# hsa-miR-6876-3p

Organism: Mus musculus
Source: miRTarBase
Content: experimentally tested microRNA to target interactions; genes are those of the organism named

Weak evidence from HITS-CLIP聽, PMID 24038734 (1):
- Hrk (harakiri, BCL2 interacting protein (contains only BH3 domain))
